Caspase Cascade in Apoptosis

Organism: Homo sapiens
Source: NCI-Nature Pathway Interaction Database caspase_pathway

Outcomes:
- actin filament polymerization: inhibitors (-): Cofilin-2 (CFL2) {inactive, O-phospho-L-serine at 24}
- DNA fragmentation during apoptosis: activated by: NuMA (cleaved by caspase 3) (NUMA1)
- DNA fragmentation during apoptosis: activated by: DFFB {active}
- apoptosis: activated by: Vimentin fragment 3
- apoptosis: activated by: Vimentin fragment 1
- apoptosis: activated by: Vimentin fragment 4
- apoptosis: activated by: Vimentin fragment 2
- apoptosis: activated by: SLK fragment {active}
- DNA repair: inhibitors (-): PARP1 (cleaved) {inactive}
- nuclear fragmentation during apoptosis: activated by: NuMA (cleaved by caspase 6) (NUMA1)
- apoptotic nuclear changes: activated by: alpha Fodrin (cleaved) (SPTAN1)
- neuron apoptosis: activated by: beta APP fragment
- positive regulation of apoptosis: activated by: Lamins (cleaved)
- JNK cascade: inhibitors (-): MEKK1 fragment 1 (MAP3K1)
- JNK cascade: inhibitors (-): MEKK1 fragment 2 (MAP3K1)

Steps (the source gives no order; links and order are inferred where one step's product is used by another):

(1)
Caspase 8 (CASP8) {inactive} → Caspase 8 (CASP8) {active}
Catalysed by: FASLG/FAS (trimer)/FADD/FADD {active} [integral to membrane] | TRAIL/TRAILR2/FADD [integral to membrane] | sTNF-alpha/TNFR1A/TRADD/TRAF2/FADD {active} [endosome]
Inhibitors (-): crmA (OPG199)
Where:
  FASLG/FAS (trimer)/FADD/FADD {active} = complex of 3 FAS, 2 FADD, 3 FASLG
  TRAIL/TRAILR2/FADD = complex of 3 TRAILR2 (TNFRSF10B), FADD, 3 TRAIL (TNFSF10)
  sTNF-alpha/TNFR1A/TRADD/TRAF2/FADD {active} = complex of 3 TNFR1A (TNFRSF1A), FADD, TRADD, TRAF2 {ubiquitinylated lysine}, 3 sTNF-alpha
Evidence (PubMed): 9311998, 10894160, 9501089, 17024246, 15357952, 8681376, 18635548, 10783243
Next: step 2, step 3, step 5

(2)
beta APP → beta APP fragment
Catalysed by: Caspase 8 (CASP8) {active}
Next: neuron apoptosis

(3)
Caspase 3 (CASP3) {inactive} → Caspase 3 (CASP3) {active}
Catalysed by: Caspase 8 (CASP8) {active}
Inhibitors (-): XIAP

(4) Transport
Granzyme B (GZMB) [extracellular region] → Granzyme B (GZMB) [cytoplasm]
Catalysed by: Perforin 1 (PRF1)
Evidence (PubMed): 21685908, 10567584
Next: step 8, step 9, step 5

(5)
BID [cytoplasm] → p15 BID
Catalysed by: Granzyme B (GZMB) [cytoplasm] | Caspase 8 (CASP8) {active}
Activated by: the process response to stress
Evidence (PubMed): 12419244, 11085743
Next: step 6

(6) Transport with reaction
BAX [cytoplasm] → BAX {active}
Catalysed by: p15 BID
Inhibitors (-): Bcl2-L-1 (BCL2L1)
Evidence (PubMed): 21458670
Next: step 7

(7) Transport
Cytochrome C (CYCS) → Cytochrome C (CYCS) [cytoplasm]
Catalysed by: BAX {active}
Inhibitors (-): gelsolin (GSN)
Evidence (PubMed): 10809769
Next: step 19

(8)
Caspase 7 (CASP7) {inactive} → Caspase 7 (CASP7) {active}
Catalysed by: Granzyme B (GZMB) [cytoplasm]
Inhibitors (-): XIAP
Next: step 21, step 36

(9)
Caspase 3 (CASP3) {inactive} → Caspase 3 (CASP3) {active}
Catalysed by: Granzyme B (GZMB) [cytoplasm]
Inhibitors (-): XIAP
Evidence (PubMed): 8700869

(10)
Caspase 10 (CASP10) {inactive} → Caspase 10 (CASP10) {active}
Catalysed by: FASLG/FAS (trimer)/FADD/FADD {active} [integral to membrane] | TRAIL/TRAILR2/FADD [integral to membrane] | TRAIL/TRAILR1/FADD [integral to membrane]
Where:
  TRAIL/TRAILR1/FADD = complex of 3 TRAILR1 (TNFRSF10A), FADD, 3 TRAIL (TNFSF10)
Evidence (PubMed): 9311998, 924610, 11717445
Next: step 11, step 12

(11) Transport
Cytochrome C (CYCS) → Cytochrome C (CYCS) [cytoplasm]
Catalysed by: Caspase 10 (CASP10) {active}
Activated by: the process response to stress
Next: step 19

(12)
Caspase 3 (CASP3) {inactive} → Caspase 3 (CASP3) {active}
Catalysed by: Caspase 10 (CASP10) {active}
Inhibitors (-): XIAP

(13)
Caspase 2 (CASP2) {inactive} → Caspase 2 (CASP2) {active}
Catalysed by: TNF-alpha/TNFR1A/TRADD/MADD/cIAP2/RIP/TRAF2/RAIDD/PIDD
Where:
  TNF-alpha/TNFR1A/TRADD/MADD/cIAP2/RIP/TRAF2/RAIDD/PIDD = complex of PIDD (PIDD1), cIAP2 (BIRC3), TNFR1A (TNFRSF1A), RIP (RIPK1), MADD, RAIDD (CRADD), TRADD, TRAF2, TNF-alpha
Next: step 14, step 15, step 17, step 16

(14)
Caspase 6 (CASP6) {inactive} → Caspase 6 (CASP6) {active}
Catalysed by: Caspase 2 (CASP2) {active}
Next: step 27, step 32, step 33, step 28, step 29, step 24, step 30, step 31, step 34

(15)
Caspase 7 (CASP7) {inactive} → Caspase 7 (CASP7) {active}
Catalysed by: Caspase 2 (CASP2) {active}
Inhibitors (-): XIAP
Next: step 21, step 36

(16)
Lamins → Lamins (cleaved)
Catalysed by: Caspase 2 (CASP2) {active}
Where:
  Lamins = any of Lamin A-C (LMNA), Lamin B2 (LMNB2), LAMIN B1 (LMNB1)
  Lamins (cleaved) = any of Lamin A-C (LMNA), Lamin B2 (LMNB2), LAMIN B1 (LMNB1)
Evidence (PubMed): 11953316
Next: positive regulation of apoptosis

(17)
Caspase 3 (CASP3) {inactive} → Caspase 3 (CASP3) {active}
Catalysed by: Caspase 2 (CASP2) {active}
Inhibitors (-): XIAP

(18) Complex assembly
XIAP + DIABLO → XIAP/DIABLO {inactive}
Where:
  XIAP/DIABLO {inactive} = complex of XIAP, DIABLO
Evidence (PubMed): 11803376
Next: step 19

(19)
APAF-1/Caspase 9 {inactive} → APAF-1/Caspase 9 {active}
Catalysed by: XIAP/DIABLO {inactive} | Cytochrome C (CYCS) [cytoplasm]
Inhibitors (-): XIAP
Where:
  APAF-1/Caspase 9 {inactive} = complex of Caspase 9 (CASP9), APAF-1 (APAF1)
  APAF-1/Caspase 9 {active} = complex of APAF-1 (APAF1), Caspase 9 (CASP9)
Next: step 20, step 22

(20)
Caspase 7 (CASP7) {inactive} → Caspase 7 (CASP7) {active}
Catalysed by: APAF-1/Caspase 9 {active}
Inhibitors (-): XIAP
Next: step 21, step 36

(21)
Vimentin → Vimentin fragment 4 + Vimentin fragment 3
Catalysed by: Caspase 7 (CASP7) {active}
Evidence (PubMed): 11423904
Next: apoptosis

(22)
Caspase 3 (CASP3) {inactive} → Caspase 3 (CASP3) {active}
Catalysed by: APAF-1/Caspase 9 {active}
Inhibitors (-): XIAP

(23)
Caspase 6 (CASP6) {inactive} → Caspase 6 (CASP6) {active}
Catalysed by: Caspase 3 (CASP3) {active}
Next: step 27, step 32, step 33, step 28, step 29, step 24, step 30, step 31, step 34

(24)
AP-2 alpha (TFAP2A) → AP-2 alpha (cleaved)
Catalysed by: Caspase 6 (CASP6) {active} | TNF-alpha [extracellular region]
Where:
  AP-2 alpha (cleaved) = any of AP-2 alpha fragment 1 (TFAP2A), AP-2 alpha fragment 2 (TFAP2A)
Evidence (PubMed): 11438643
Next: step 25

(25) Gene expression
Product: BCL2
Inhibitors (-): AP-2 alpha (cleaved)
Evidence (PubMed): 16533807
Next: step 26

(26)
AP-24 (TFAP2A) → AP-24 (cleaved) (TFAP2A) {active}
Catalysed by: Caspase 3 (CASP3) {active}
Inhibitors (-): BCL2
Evidence (PubMed): 9588194, 9850096

(27)
NuMA (NUMA1) → NuMA (cleaved by caspase 6) (NUMA1)
Catalysed by: Caspase 6 (CASP6) {active}
Evidence (PubMed): 9463409
Next: nuclear fragmentation during apoptosis

(28)
beta APP → beta APP fragment
Catalysed by: Caspase 6 (CASP6) {active}
Evidence (PubMed): 10409650
Next: neuron apoptosis

(29)
Lamins → Lamins (cleaved)
Catalysed by: Caspase 6 (CASP6) {active}
Evidence (PubMed): 11953316
Next: positive regulation of apoptosis

(30)
FAK (PTK2) → FAK fragment 3 (PTK2) + FAK fragment 4 (PTK2)
Catalysed by: Caspase 6 (CASP6) {active}
Next: step 49

(31)
Vimentin → Vimentin fragment 2 + Vimentin fragment 1
Catalysed by: Caspase 6 (CASP6) {active}
Evidence (PubMed): 11423904
Next: apoptosis

(32)
Cytokeratin 18 (KRT18) → Cytokeratin 18 fragment 1 (KRT18) + Cytokeratin 18 fragment 2 (KRT18)
Catalysed by: Caspase 6 (CASP6) {active}
Activated by: the process response to UV
Evidence (PubMed): 9298992

(33)
SATB1 → SATB1 (cleaved)
Catalysed by: Caspase 6 (CASP6) {active}
Evidence (PubMed): 11463840

(34)
DNA TOP1 → DNA TOP1 fragment 3 + DNA TOP1 fragment 2 + DNA TOP1 fragment 1
Catalysed by: Caspase 6 (CASP6) {active}
Evidence (PubMed): 9933635

(35)
PARP1 {inactive} → PARP1 {active}
Catalysed by: NAD | Activated DNA
Next: step 36

(36)
PARP1 {active} → PARP1 (cleaved) {inactive}
Catalysed by: Caspase 7 (CASP7) {active}
Where:
  PARP1 (cleaved) {inactive} = any of PARP1 fragment 2, PARP1 fragment 1
Evidence (PubMed): 10497198
Next: DNA repair

(37)
LIMK1 → LIMK1 fragment {active, O-phospho-L-threonine at 508}
Catalysed by: Caspase 3 (CASP3) {active}
Evidence (PubMed): 15189451
Next: step 38

(38)
Cofilin-2 (CFL2) {active} → Cofilin-2 (CFL2) {inactive, O-phospho-L-serine at 24}
Catalysed by: LIMK1 fragment {active, O-phospho-L-threonine at 508}
Next: actin filament polymerization

(39) Complex assembly
ICAD/DFFB → DFFB {active} [cytoplasm] + ICAD (cleaved) (DFFA) {inactive}
Catalysed by: Caspase 3 (CASP3) {active}
Where:
  ICAD/DFFB = complex of DFFB, ICAD (DFFA)
Evidence (PubMed): 9422506, 9422513
Next: DNA fragmentation during apoptosis

(40)
SLK → SLK fragment {active}
Catalysed by: Caspase 3 (CASP3) {active}
Evidence (PubMed): 10611247
Next: apoptosis

(41)
Vimentin → Vimentin fragment 4 + Vimentin fragment 3
Catalysed by: Caspase 3 (CASP3) {active}
Inhibitors (-): Akt1
Evidence (PubMed): 20856200, 11423904
Next: apoptosis

(42)
gelsolin (GSN) → Gelsolin (cleaved)
Catalysed by: Caspase 3 (CASP3) {active}
Where:
  Gelsolin (cleaved) = any of Gelsolin fragment 1 (GSN), Gelsolin fragment 2 (GSN)
Evidence (PubMed): 9323209
Next: step 43

(43)
Actin (ACTA1) → Actin fragment 1 (ACTA1) + Actin fragment 2 (ACTA1)
Catalysed by: Ca2+ | Gelsolin (cleaved)

(44)
MEKK1 (MAP3K1) → MEKK1 fragment 2 (MAP3K1) + MEKK1 fragment 1 (MAP3K1)
Catalysed by: Caspase 3 (CASP3) {active}
Evidence (PubMed): 9528810
Next: JNK cascade

(45)
alpha Fodrin (SPTAN1) → alpha Fodrin (cleaved) (SPTAN1)
Catalysed by: Caspase 3 (CASP3) {active}
Next: apoptotic nuclear changes

(46)
PARP1 {inactive} → PARP1 (cleaved) {inactive}
Catalysed by: Caspase 3 (CASP3) {active}
Evidence (PubMed): 7774019
Next: DNA repair

(47)
NuMA (NUMA1) → NuMA (cleaved by caspase 3) (NUMA1)
Catalysed by: Caspase 3 (CASP3) {active}
Next: DNA fragmentation during apoptosis

(48)
FAK (PTK2) → FAK fragment 1 (PTK2) + FAK fragment 2 (PTK2)
Catalysed by: Caspase 3 (CASP3) {active}
Evidence (PubMed): 9642276
Next: step 49

(49)
FAK (PTK2) → FAK (PTK2) {active}
Inhibitors (-): FAK fragment 4 (PTK2) | FAK fragment 2 (PTK2) | FAK fragment 1 (PTK2) | FAK fragment 3 (PTK2)

(50)
DNA TOP1 → DNA TOP1 fragment 6 + DNA TOP1 fragment 5 + DNA TOP1 fragment 4
Catalysed by: Caspase 3 (CASP3) {active}

(51)
SREBF1 → SREBF1 (cleaved)
Catalysed by: Caspase 3 (CASP3) {active}
Where:
  SREBF1 (cleaved) = any of SREBF1 fragment 2, SREBF1 fragment 1
Evidence (PubMed): 8605870

(52)
Actin (ACTA1) → Actin fragment 1 (ACTA1) + Actin fragment 2 (ACTA1)
Catalysed by: Caspase 3 (CASP3) {active}
Evidence (PubMed): 9070648

(53)
Gas2 → Gas2 (cleaved)
Catalysed by: Caspase 3 (CASP3) {active}
Where:
  Gas2 (cleaved) = any of Gas2 fragment 2, Gas2 fragment 1
Evidence (PubMed): 10564664

(54)
RHO GDI beta (ARHGDIB) → Rho GDI beta fragment (ARHGDIB)
Catalysed by: Caspase 3 (CASP3) {active}
Evidence (PubMed): 8626669

Genes (57): ACTA1, AKT1, APAF1, APP, ARHGDIB, BAX, BCL2, BCL2L1, BID, BIRC3, CASP10, CASP2, CASP3, CASP6, CASP7, CASP8, CASP9, CFL2, CRADD, CYCS, DFFA, DFFB, DIABLO, FADD, FAS, FASLG, GAS2, GSN, GZMB, KRT18, LIMK1, LMNA, LMNB1, LMNB2, MADD, MAP3K1, NUMA1, O00211, PARP1, PIDD1, PRF1, PTK2, RIPK1, SATB1, SPTAN1, SREBF1, TFAP2A, TNF, TNFRSF10A, TNFRSF10B, TNFRSF1A, TNFSF10, TOP1, TRADD, TRAF2, VIM, XIAP
Cowpox virus (Brighton Red) genes: OPG199